Organism: Homo sapiens

Complexes listed under this subunit:
- [this subunit] x2 [PDB; PDB:6e5g, PDB:8ryc, PDB:7t2m, PDB:8rxp, PDB:8rxv, PDB:7t2j, PDB:7tyu, PDB:5emv]

Subunit: TEAD2